JAM2: pathway-derived functional interactions
Reactome functional interaction network. Organism: Homo sapiens.

JAM2 is functionally linked, without direction, to [same complex, shared input] JAM3.
JAM2 is functionally linked, without direction, to [shared input] ITGAM, ITGB2.
JAM2 is inhibited by (-) [inhibition, same complex, shared input] ITGA4, ITGB1.